Pathway figure: Typical tracing of electrical field stimulation (EFS)-induced response in gastric circular muscle strips with serial administration of atropine, MRS2500, N-nitro-L-arginine (L-NNA), and tetrodotoxin (TTX)
Paper: Impaired neural pathway in gastric muscles of patients with diabetes. Yang Won Min, et al. Sci Rep. 2018;8:7101. PMC5940896, F8

Caption: Typical tracing of electrical field stimulation (EFS)-induced response in gastric circular muscle strips with serial administration of atropine, MRS2500, N-nitro-L-arginine (L-NNA), and tetrodotoxin (TTX). Note the reduction of the relaxation by L-NNA.
